# Hydroxy monounsaturated fatty acids

SwissLipids class SLM:000501328.
Parent class: Hydroxy fatty acids
ChEBI: CHEBI:131870
Lipid structures in the class: 10